Curated chemical-gene interactions, Comparative Toxicogenomics Database
Organism: Mus musculus

Interactions in context:
- FGF21 protein affects the reaction [Butyrates results in increased abundance of the compound] (PMID 22338096)

Compound: Ketone Bodies (MeSH D007657)
